CASP3 (Homo sapiens): relations recorded in PhosphoSitePlus

CASP3 has its phosphorylation controlled by MAPK14 [PMID 14970175, 29414778, 33176141].
CASP3 has its state changed by MAPK14 [PMID 14970175, 18790767, 29414778, 33176141, 36176197].